SDCCAG3: innate immunity interactions
Curated in InnateDB. Organism: Homo sapiens.

- SDCCAG3 interacts with ELAVL1 (physical association; SDCCAG3 rna). anti bait coimmunoprecipitation, epithelial cell, cervical cancer cell line, PMID 19322201